Reaction: L-homoserine lactone (MNXM1834) + a carboxylate (MNXM739611) = an N-acyl-L-homoserine lactone (MNXM4056) + H2O (WATER)
Not balanced or not checked.
Compounds:
- L-homoserine lactone (MNXM1834; chebi:58633), C4H8NO2, charge 1, SMILES [NH3+][C@H]1CCOC1=O
- a carboxylate (MNXM739611; chebi:29067), CO2*, charge -1, SMILES [*]C(=O)[O-]
- an N-acyl-L-homoserine lactone (MNXM4056; chebi:55474), C5H6NO3*, charge 0, SMILES [*]C(=O)N[C@H]1CCOC1=O
- H2O (WATER; mnx:WATER), H2O, charge 0, SMILES [H]O[H]

The same reaction in each source database:
- Rhea: an N-acyl-L-homoserine lactone + H2O = L-homoserine lactone + a carboxylate

Names: acyl-homoserine-lactone acylase
EC numbers: 3.5.1.97 (acyl-homoserine-lactone acylase)
Source identifiers: Rhea 18937
MetaNetX MNXR165985
